(5S)-hydroperoxy-18-hydroxy-(7E,9E,11Z,14Z,16E)-eicosapentaenoate (cpd41726) in ModelSEED biochemistry

formula C20H29O5, charge -1; SMILES CCC(O)/C=C/C=C\C/C=C\C/C=C\C=C\[C@H](CCCC(=O)[O-])OO; InChIKey JIOJPWROWDJRKM-PJNQMQIHSA-M

Synonyms: (5S)-hydroperoxy-18-hydroxy-(6E,8Z,11Z,14Z,16E)-eicosapentaenoate; (5S)-hydroperoxy-18-hydroxy-(6E,8Z,11Z,14Z,16E)-icosapentaenoate; (5S,6E,8Z,11Z,14Z,16E)-5-hydroperoxy-18-hydroxyicosa-6,8,11,14,16-pentaenoate; (5S,6E,8Z,11Z,14Z,16E)-5-hydroperoxy-18-hydroxyicosapentaenoate

ChEBI 90826

Formed in:
- O2 + 18-HEPE => (5S)-hydroperoxy-18-hydroxy-(7E,9E,11Z,14Z,16E)-eicosapentaenoate (rxn52705)
Consumed in:
- (5S)-hydroperoxy-18-hydroxy-(7E,9E,11Z,14Z,16E)-eicosapentaenoate => H2O + (5S,6S)-epoxy-18-hydroxy-(7E,9E,11Z,14Z,16E)-eicosapentaenoate (rxn53025)